# neuroendocrine protein 7B2
KEGG ortholog K25734
Symbol: SCG5

Functional classification:
* KEGG Orthology (KO) > Brite Hierarchies > Protein families: genetic information processing > Chaperones and folding catalysts
* KEGG Orthology (KO) > Brite Hierarchies > Protein families: signaling and cellular processes > Cytokines and neuropeptides
* Chaperones and folding catalysts > Other chaperones and cochaperones > Others
* Cytokines and neuropeptides > Neuropeptides > Neuropeptides (GPCR binding)

Genes in model organisms:
* Homo sapiens (human): SCG5
* Mus musculus (house mouse): Scg5
* Rattus norvegicus (rat): Scg5
* Danio rerio (zebrafish): 100330746

References:
* Braks JA and Martens GJ. 7B2 is a neuroendocrine chaperone that transiently interacts with prohormone convertase PC2 in the secretory pathway. Cell 78:263-73 (1994) PMID:7913882
* Martens GJ. Cloning and sequence analysis of human pituitary cDNA encoding the novel polypeptide 7B2. FEBS Lett 234:160-4 (1988) PMID:3134253
